Compound: Phenol
KEGG compound C15584

Properties
* Formula: C6H6O
* Exact mass: 94.0419
* Mol weight: 94.11

Reactions
* UDP-glucose + Phenol <=> UDP + Aryl beta-D-glucoside (R01240, EC 2.4.1.35)
* 3'-Phosphoadenylyl sulfate + Phenol <=> Adenosine 3',5'-bisphosphate + Aryl sulfate (R01242, EC 2.8.2.1)
* Aryl sulfate + H2O <=> Phenol + Sulfate (R01243, EC 3.1.6.1)
* Aryl sulfate + Phenol <=> Phenol + Aryl sulfate (R02996, EC 2.8.2.22)
* Aryl dialkyl phosphate + H2O <=> Dialkyl phosphate + Phenol (R03979, EC 3.1.8.1)
* Phenyl acetate + H2O <=> Phenol + Acetate (R07342, EC 3.1.1.2)

Comment
* Generic compound in reaction hierarchy
* Phenol (non-generic)

Cross-references
* PubChem: 17396576
* ChEBI: 15882 33853
* PDB-CCD: IPH[PDBj]
* J-GLOBAL: J2.873H
